PRKAG3, protein kinase, AMP-activated, gamma 3 non-catalytic subunit (Homo sapiens)

Lipid-related gene in the LIPID MAPS Proteome Database (LMP000658). Gene ID 53632. UniProt Q9UGI9.

Synonyms: AMPKG3
Alternate names: 5'-AMP-activated protein kinase subunit gamma-3;,AMPK gamma3; AMPK gamma-3 chain; AMPK subunit gamma-3', "5'-AMP-activated protein kinase, gamma-3 subunit
Map Location: 2q35
Summary: The protein encoded by this gene is a regulatory subunit of the AMP-activated protein kinase (AMPK). AMPK is a heterotrimer consisting of an alpha catalytic subunit, and non-catalytic beta and gamma subunits. AMPK is an important energy-sensing enzyme that monitors cellular energy status. In response to cellular metabolic stresses, AMPK is activated, and thus phosphorylates and inactivates acetyl-CoA carboxylase (ACC) and beta-hydroxy beta-methylglutaryl-CoA reductase (HMGCR), key enzymes involved in regulating de novo biosynthesis of fatty acid and cholesterol. This subunit is one of the gamma regulatory subunits of AMPK. It is dominantly expressed in skeletal muscle. Studies of the pig counterpart suggest that this subunit may play a key role in the regulation of energy metabolism in skeletal muscle. [provided by RefSeq, Jul 2008]
Function: AMP/ATP-binding subunit of AMP-activated protein kinase (AMPK), an energy sensor protein kinase that plays a key role in regulating cellular energy metabolism. In response to reduction of intracellular ATP levels, AMPK activates energy-producing pathways and inhibits energy-consuming processes: inhibits protein, carbohydrate and lipid biosynthesis, as well as cell growth and proliferation. AMPK acts via direct phosphorylation of metabolic enzymes, and by longer-term effects via phosphorylation of transcription regulators. Also acts as a regulator of cellular polarity by remodeling the actin cytoskeleton; probably by indirectly activating myosin. Gamma non-catalytic subunit mediates binding to AMP, ADP and ATP, leading to activate or inhibit AMPK
Ptm: Phosphorylated by ULK1; leading to negatively regulate AMPK activity and suggesting the existence of a regulatory feedback loop between ULK1 and AMPK.
Similarity: Belongs to the 5'-AMP-activated protein kinase gamma subunit family.
Similarity: Contains 4 CBS domains. {ECO
Subunit: AMPK is a heterotrimer of an alpha catalytic subunit (PRKAA1 or PRKAA2), a beta (PRKAB1 or PRKAB2) and a gamma non- catalytic subunits (PRKAG1, PRKAG2 or PRKAG3). Interacts with FNIP1 and FNIP2 (By similarity).
Tissue Specificity: Skeletal muscle, with weak expression in heart and pancreas.
KEGG pathways: AMPK signaling pathway; FoxO signaling pathway; Non-alcoholic fatty liver disease (NAFLD); Oxytocin signaling pathway
GO function: AMP-activated protein kinase activity (TAS); ATP binding (IEA); protein kinase binding (IDA)
GO process: cell cycle arrest (TAS); fatty acid biosynthetic process (IEA); glucose transport (IEA); glycogen biosynthetic process (IEA); insulin receptor signaling pathway (TAS); intracellular signal transduction (TAS); membrane organization (TAS); protein phosphorylation (TAS)
GO component: AMP-activated protein kinase complex (IEA); cytosol (TAS); extracellular space (IDA)
Domains: CBS domain